Topp2000_BetaCellMass_Diabetes (BioModels BIOMD0000000341)

Organism: Homo sapiens
Publication: PMID 11013117
Annotated as: GO:0061178

This model is from the article:
A model of beta-cell mass, insulin, and glucose kinetics: pathways to diabetes.
Topp B, Promislow K, deVries G, Miura RM, Finegood DT. J Theor Biol.2000 Oct 21;206(4):605-19. 11013117,
Abstract:
Diabetes is a disease of the glucose regulatory system that is associated with increased morbidity and early mortality. The primary variables of this system are beta-cell mass, plasma insulin concentrations, and plasma glucose concentrations. Existing mathematical models of glucose regulation incorporate only glucose and/or insulin dynamics. Here we develop a novel model of beta -cell mass, insulin, and glucose dynamics, which consists of a system of three nonlinear ordinary differential equations, where glucose and insulin dynamics are fast relative to beta-cell mass dynamics. For normal parameter values, the model has two stable fixed points (representing physiological and pathological steady states), separated on a slow manifold by a saddle point. Mild hyperglycemia leads to the growth of the beta -cell mass (negative feedback) while extreme hyperglycemia leads to the reduction of the beta-cell mass (positive feedback). The model predicts that there are three pathways in prolonged hyperglycemia: (1) the physiological fixed point can be shifted to a hyperglycemic level (regulated hyperglycemia), (2) the physiological and saddle points can be eliminated (bifurcation), and (3) progressive defects in glucose and/or insulin dynamics can drive glucose levels up at a rate faster than the adaptation of the beta -cell mass which can drive glucose levels down (dynamical hyperglycemia).

Compartments: cell (size 1)

Species
- glucose: symbol G; initial 250; fixed; CHEBI:17234; KEGG C00293
- insulin: symbol I; initial 2.8; fixed; UniProt P01308 INS
- Mass: symbol B; initial 37; fixed; BTO:0000783; BTO:0000991

Rules and equations
- d(G)/dt = R0 - (Eg0 + si * I) * G
- d(I)/dt = B * sigma * G^2 / (alpha + G^2) - k * I
- d(B)/dt = (-d0 + r1 * G - r2 * G^2) * B

Parameters
si = 0.72; Eg0 = 1.44; R0 = 864; sigma = 43.2; alpha = 20000; k = 432; d0 = 0.06; r1 = 0.00084; r2 = 2.4e-06